Subunit: SIRT2
Organism: Homo sapiens

Complexes listed under this subunit:
TNF x2, SIRT2 x2 [PDB; PDB:4y6o]
SIRT2 x3 [PDB; PDB:4y6q, PDB:5mar, PDB:4r8m, PDB:5d7o, PDB:5d7p, PDB:5d7q, PDB:5mat, PDB:6qcn]